3-deoxy-7-phosphoheptulonate synthase
EC 2.5.1.54
Class: Transferases > Transferring alkyl or aryl groups, other than methyl groups > Transferring alkyl or aryl groups, other than methyl groups (only sub-subclass identified to date)
Systematic name: phosphoenolpyruvate:D-erythrose-4-phosphate C-(1-carboxyvinyl)transferase (phosphate-hydrolysing, 2-carboxy-2-oxoethyl-forming)
Also called: 2-dehydro-3-deoxy-phosphoheptonate aldolase; 2-keto-3-deoxy-D-arabino-heptonic acid 7-phosphate synthetase; 3-deoxy-D-arabino-2-heptulosonic acid 7-phosphate synthetase; 3-deoxy-D-arabino-heptolosonate-7-phosphate synthetase; 3-deoxy-D-arabino-heptulosonate 7-phosphate synthetase; 7-phospho-2-keto-3-deoxy-D-arabino-heptonate D-erythrose-4-phosphate lyase (pyruvate-phosphorylating); 7-phospho-2-dehydro-3-deoxy-D-arabino-heptonate D-erythrose-4-phosphate lyase (pyruvate-phosphorylating); D-erythrose-4-phosphate-lyase; D-erythrose-4-phosphate-lyase (pyruvate-phosphorylating); DAH7-P synthase; DAHP synthase; DS-Co; DS-Mn; KDPH synthase; KDPH synthetase; deoxy-D-arabino-heptulosonate-7-phosphate synthetase; phospho-2-dehydro-3-deoxyheptonate aldolase; phospho-2-keto-3-deoxyheptanoate aldolase; phospho-2-keto-3-deoxyheptonate aldolase; phospho-2-keto-3-deoxyheptonic aldolase; phospho-2-oxo-3-deoxyheptonate aldolase

Reaction:
phosphoenolpyruvate + D-erythrose 4-phosphate + H2O = 3-deoxy-D-arabino-hept-2-ulosonate 7-phosphate + phosphate

Reactions in KEGG:
Phosphoenolpyruvate + D-Erythrose 4-phosphate + H2O <=> 2-Dehydro-3-deoxy-D-arabino-heptonate 7-phosphate + Orthophosphate (R01826)

Substrates:
phosphoenolpyruvate; D-erythrose 4-phosphate; H2O

Products:
3-deoxy-D-arabino-hept-2-ulosonate 7-phosphate; phosphate

Pathways:
Phenylalanine, tyrosine and tryptophan biosynthesis (map00400)
Metabolic pathways (map01100)
Biosynthesis of secondary metabolites (map01110)

Orthologs:
3-deoxy-7-phosphoheptulonate synthase / chorismate mutase (aroG, aroA, K13853)
3-deoxy-7-phosphoheptulonate synthase (AROA2, aroA, K03856)
3-deoxy-7-phosphoheptulonate synthase (aroF, aroG, K01626): budding yeast ARO4, ARO3; Arabidopsis AT1G22410, DHS2, DHS1; E. coli aroG, aroH, aroF

History:
EC 2.5.1.54 created 1965 as EC 4.1.2.15, modified 1976, transferred 2002 to EC 2.5.1.54
